Reaction: CO2 (MNXM13) + Jadomycin A (MNXM739953) + H2O (WATER) = prejadomycin (MNXM6392) + L-isoleucine (MNXM728337)
Not balanced or not checked.
Compounds:
- CO2 (MNXM13; chebi:16526), CO2, charge 0, SMILES O=C=O
- Jadomycin A (MNXM739953; keggC:C18680), C24H21NO6, charge 0, SMILES CC[C@H](C)[C@H]1C(=O)O[C@H]2C3=C(C(O)=CC(C)=C3)C3=C(C(=O)C4=C(O)C=CC=C4C3=O)N12
- H2O (WATER; mnx:WATER), H2O, charge 0, SMILES [H]O[H]
- prejadomycin (MNXM6392; metacycM:CPD-12950), C19H16O5, charge 0, SMILES CC1=CC(=O)[C@@H]2C3=CC4=CC=CC(O)=C4C(O)=C3C(=O)C[C@]2(O)C1
- L-isoleucine (MNXM728337; chebi:58045), C6H13NO2, charge 0, SMILES CC[C@H](C)[C@H]([NH3+])C(=O)[O-]

The same reaction in each source database:
- KEGG: 2,3-Dehydro-UWM6 + L-Isoleucine <=> Jadomycin A + CO2 + H2O
- ModelSEED: L-Isoleucine + 2,3-Dehydro-UWM6 = H2O + CO2 + Jadomycin A

Names: R09344

Source identifiers: KEGG R09344, ModelSEED rxn16185
MetaNetX MNXR112774
